Possible Homo sapiens genes, matched automatically to the figure's text: PINK1, PARL, OPTN, MTOR, VDAC1, MFN1, MFN2, TBK1, PHB2, PGAM5, FKBP8, BCL2L13, PRKN, FUNDC1, BNIP3

Caption: Schematic of mitophagy under exercise-related regulation (By Figdraw). Loss of mitochondrial membrane potential (ΔΨm dissipation) or hypoxia/ATP depletion stabilizes PINK1 on the outer mitochondrial membrane (OMM) by preventing its processing by PARL. PINK1 then phosphorylates ubiquitin and activates Parkin (PRKN), amplifying ubiquitination of OMM proteins such as VDAC1, MFN1/2, and TOM20. These tags recruit the receptors OPTN and NDP52, which use their LIR motifs to bind LC3 and enwrap damaged mitochondria into autophagosomes. On the left, exercise/energy-stress regulators are shown: AMPK promotes mitophagy and counteracts mTOR inhibition, while TBK1 phosphorylation enhances the LC3 binding of OPTN/NDP52. The blue dashed panel depicts receptor-mediated non-canonical routes: dephosphorylated FUNDC1 (facilitated by PGAM5) directly binds LC3; BNIP3/NIX and BCL2L13/FKBP8 can also serve as LC3-interacting receptors; when the OMM ruptures, the inner-membrane protein PHB2 becomes exposed and functions as an LC3 receptor. The lower pathway illustrates flux: autophagosome formation, fusion with lysosomes, and degradation in the autolysosome. The “PINK1/PRKN deficiency” box indicates that receptor pathways may partially compensate when the canonical pathway is impaired. ΔΨm, mitochondrial membrane potential; OMM, outer mitochondrial membrane; Ub, ubiquitin; LC3, microtubule-associated protein 1 light chain 3; LIR, LC3-interacting region; OPTN, optineurin; NDP52, also CALCOCO2; AMPK, AMP-activated protein kinase; mTOR, mechanistic target of rapamycin; TBK1, TANK-binding kinase 1; PARL, presenilin-associated rhomboid-like protease; PGAM5, phosphoglycerate mutase family member 5; BNIP3/NIX, NIP3-like protein X (BNIP3L); FUNDC1, FUN14 domain-containing protein 1; PHB2, prohibitin-2; BCL2L13, BCL-2-like protein 13; FKBP8, FK506-binding protein 8; MFN1/2, mitofusin-1/2; VDAC1, voltage-dependent anion channel 1; TOM20, translocase of the outer mitochondrial membrane 20
Paper: Exercise regulates mitophagy to alleviate parkinsonian neurodegeneration. Chang Liu, et al. Front Aging Neurosci. 2025 Nov 21;17(NA). PMC12679300, F1
Pathway figure: Mitophagy under exercise-related regulation (By Figdraw)
